SynGO synapse annotation of Ptprz1
GO-CAM causal activity model. Organism: Mus musculus.
Rationale: The supplemental table S1 contains 1264 proteins identified in the PSD preparation (Synaptic junctional protein preparation). The protein was identified as Receptor-type tyrosine-protein phosphatase Z (Q8C4M8_MOUSE).. Experimental description: Briefly adult mouse brains (2-16 months, 20 animals, 10 g wet weight) were homogenized ... p. 915
Gene products: Ptprz1

Annotated activities:
1. activity of Ptprz1 [PMID 16452087]
   occurs in: synapse (part of brain) [PMID 16452087]